Ebf3 (MGI:MGI:894289)
Organism: Mus musculus
Type: Gene Ontology causal activity model

Annotated activities:
- Ebf3 acts causally upstream of or within positive regulation of DNA-templated transcription [direct assay: PMID 12139918]
- Ebf3 has protein binding; input Ebf4 [physical interaction: PMID 12139918]